Regulon: PAS_chr3_0625 regulon
Organism: Komagataella phaffii GS115
Source: YEASTRACT+ (part 1 of 2)
Targets: 1412 genes: 0 with DNA binding evidence, 1412 with expression evidence, 0 with both
Sign: positive means that the factor raises the gene's expression
Systematic name: PAS_chr3_0625
Product: Transcriptional repressor involved in response to pH and in cell wall construction

RNA-seq analysis - WT vs TF Deletion (indirect evidence; PMID 41087568). Strain X-33. Condition: 0min: Cells were grown in YPD medium (1% yeast extract, 2% peptone, 2% glucose) at 30°C with shaking. For alkalinization experiments, exponentially growing cultures at pH 5.5 were shifted to pH 8.0 by addition of NaOH. Samples were collected at 0min (pre-shift) post-alkalinization. Genes negatively regulated (21):
PAS_chr1-3_0083, PAS_chr1-1_0101, PAS_chr1-1_0393, PAS_chr1-4_0194, PAS_chr1-4_0410, PAS_chr1-4_0625, PAS_FragB_0037, PAS_FragB_0050, PAS_chr2-1_0270, PAS_chr2-1_0609, PAS_chr2-2_0288, PAS_chr2-2_0153, PAS_chr3_0235, PAS_chr3_1184, PAS_chr3_0554, PAS_chr3_1242, PAS_chr4_0005, PAS_chr4_0188, PAS_chr4_0588, PAS_chr4_0621, PAS_chr4_0832

Proteomics - wt vs TF mutant (indirect evidence; PMID 41087568). Strain X-33. Condition: YPGly medium pH8.0. Genes negatively regulated (8):
PAS_chr1-1_0117, PAS_chr1-4_0040, PAS_chr2-1_0103, PAS_chr2-1_0787, PAS_chr3_0141, PAS_chr4_0240, PAS_chr4_0337, PAS_chr4_0399

Proteomics - wt vs TF mutant (indirect evidence; PMID 41087568). Strain X-33. Condition: YPGly medium pH8.0. Genes positively regulated (1):
PAS_chr3_0982

RNA-seq analysis - WT vs TF Deletion (indirect evidence; PMID 41087568). Strain X-33. Condition: 60min: Cells were grown in YPD medium (1% yeast extract, 2% peptone, 2% glucose) at 30°C with shaking. For alkalinization experiments, exponentially growing cultures at pH 5.5 were shifted to pH 8.0 by addition of NaOH. Samples were collected at 60min post-alkalinization. Genes negatively regulated (334):
PAS_chr1-3_0005, PAS_chr1-3_0008, PAS_chr1-3_0024, PAS_chr1-3_0044, PAS_chr1-3_0046, PAS_chr1-3_0077, PAS_chr1-3_0294, PAS_chr1-3_0087, PAS_chr1-3_0102, PAS_chr1-3_0104, PAS_chr1-3_0299, PAS_chr1-3_0128, PAS_chr1-3_0129, PAS_chr1-3_0159, PAS_chr1-3_0160, PAS_chr1-3_0163, PAS_chr1-3_0169, PAS_chr1-3_0226, PAS_chr1-3_0251, PAS_chr1-3_0256, PAS_chr1-3_0276, PAS_chr1-3_0278, PAS_chr1-3_0280, PAS_chr1-3_0312, PAS_chr1-1_0026,
PAS_chr1-1_0070, PAS_chr1-1_0101, PAS_chr1-1_0117, PAS_chr1-1_0118, PAS_chr1-1_0475, PAS_chr1-1_0126, PAS_chr1-1_0127, PAS_chr1-1_0129, PAS_chr1-1_0147, PAS_chr1-1_0149, PAS_chr1-1_0159, PAS_chr1-1_0170, PAS_chr1-1_0173, PAS_chr1-1_0194, PAS_chr1-1_0198, PAS_chr1-1_0482, PAS_chr1-1_0200, PAS_chr1-1_0226, PAS_chr1-1_0257, PAS_chr1-1_0275, PAS_chr1-1_0490, PAS_chr1-1_0310, PAS_chr1-1_0334, PAS_chr1-1_0348, PAS_chr1-1_0357,
PAS_chr1-1_0360, PAS_chr1-1_0433, PAS_chr1-1_0449, PAS_chr1-4_0040, PAS_chr1-4_0045, PAS_chr1-4_0078, PAS_chr1-4_0082, PAS_chr1-4_0132, PAS_chr1-4_0133, PAS_chr1-4_0194, PAS_chr1-4_0198, PAS_chr1-4_0208, PAS_chr1-4_0253, PAS_chr1-4_0264, PAS_chr1-4_0294, PAS_chr1-4_0668, PAS_chr1-4_0313, PAS_chr1-4_0338, PAS_chr1-4_0339, PAS_chr1-4_0378, PAS_chr1-4_0384, PAS_chr1-4_0392, PAS_chr1-4_0393, PAS_chr1-4_0394, PAS_chr1-4_0395,
PAS_chr1-4_0410, PAS_chr1-4_0421, PAS_chr1-4_0426, PAS_chr1-4_0435, PAS_chr1-4_0437, PAS_chr1-4_0487, PAS_chr1-4_0515, PAS_chr1-4_0522, PAS_chr1-4_0531, PAS_chr1-4_0537, PAS_chr1-4_0547, PAS_chr1-4_0548, PAS_chr1-4_0587, PAS_chr1-4_0597, PAS_chr1-4_0612, PAS_chr1-4_0613, PAS_c121_0012, PAS_FragB_0015, PAS_FragB_0020, PAS_FragB_0034, PAS_FragB_0039, PAS_FragB_0061, PAS_FragB_0069, PAS_chr2-1_0008, PAS_chr2-1_0037,
PAS_chr2-1_0103, PAS_chr2-1_0106, PAS_chr2-1_0114, PAS_chr2-1_0169, PAS_chr2-1_0171, PAS_chr2-1_0174, PAS_chr2-1_0815, PAS_chr2-1_0201, PAS_chr2-1_0203, PAS_chr2-1_0210, PAS_chr2-1_0242, PAS_chr2-1_0251, PAS_chr2-1_0252, PAS_chr2-1_0253, PAS_chr2-1_0270, PAS_chr2-1_0279, PAS_chr2-1_0311, PAS_chr2-1_0313, PAS_chr2-1_0314, PAS_chr2-1_0315, PAS_chr2-1_0422, PAS_chr2-1_0454, PAS_chr2-1_0464, PAS_chr2-1_0472, PAS_chr2-1_0479,
PAS_chr2-1_0487, PAS_chr2-1_0490, PAS_chr2-1_0502, PAS_chr2-1_0504, PAS_chr2-1_0853, PAS_chr2-1_0515, PAS_chr2-1_0542, PAS_chr2-1_0552, PAS_chr2-1_0573, PAS_chr2-1_0580, PAS_chr2-1_0631, PAS_chr2-1_0876, PAS_chr2-1_0698, PAS_chr2-1_0707, PAS_chr2-1_0723, PAS_chr2-1_0733, PAS_chr2-1_0887, PAS_chr2-1_0771, PAS_chr2-1_0787, PAS_chr2-2_0422, PAS_chr2-2_0419, PAS_chr2-2_0406, PAS_chr2-2_0394, PAS_chr2-2_0355, PAS_chr2-2_0493,
PAS_chr2-2_0331, PAS_chr2-2_0305, PAS_chr2-2_0283, PAS_chr2-2_0279, PAS_chr2-2_0271, PAS_chr2-2_0266, PAS_chr2-2_0483, PAS_chr2-2_0258, PAS_chr2-2_0256, PAS_chr2-2_0482, PAS_chr2-2_0236, PAS_chr2-2_0208, PAS_chr2-2_0470, PAS_chr2-2_0131, PAS_chr2-2_0117, PAS_chr2-2_0115, PAS_chr2-2_0070, PAS_chr2-2_0047, PAS_chr2-2_0029, PAS_chr3_0006, PAS_chr3_0040, PAS_chr3_0069, PAS_chr3_0084, PAS_chr3_0092, PAS_chr3_0095,
PAS_chr3_0141, PAS_chr3_0149, PAS_chr3_0150, PAS_chr3_0185, PAS_chr3_0186, PAS_chr3_0191, PAS_chr3_0249, PAS_chr3_0253, PAS_chr3_1172, PAS_chr3_0278, PAS_chr3_0287, PAS_chr3_0288, PAS_chr3_0290, PAS_chr3_0330, PAS_chr3_0349, PAS_chr3_0361, PAS_chr3_0371, PAS_chr3_1184, PAS_chr3_0377, PAS_chr3_0404, PAS_chr3_0406, PAS_chr3_0409, PAS_chr3_0410, PAS_chr3_0413, PAS_chr3_0414,
PAS_chr3_0436, PAS_chr3_0446, PAS_chr3_0448, PAS_chr3_0449, PAS_chr3_0469, PAS_chr3_0494, PAS_chr3_0579, PAS_chr3_0598, PAS_chr3_0604, PAS_chr3_0633, PAS_chr3_0637, PAS_chr3_0647, PAS_chr3_0667, PAS_chr3_1208, PAS_chr3_0689, PAS_chr3_0693, PAS_chr3_0743, PAS_chr3_0744, PAS_chr3_0745, PAS_chr3_0764, PAS_chr3_0771, PAS_chr3_0781, PAS_chr3_0787, PAS_chr3_0788, PAS_chr3_0795,
PAS_chr3_0798, PAS_chr3_0803, PAS_chr3_0807, PAS_chr3_0815, PAS_chr3_0834, PAS_chr3_0836, PAS_chr3_0837, PAS_chr3_0841, PAS_chr3_0854, PAS_chr3_0867, PAS_chr3_1232, PAS_chr3_0868, PAS_chr3_0874, PAS_chr3_0895, PAS_chr3_0943, PAS_chr3_1242, PAS_chr3_0959, PAS_chr3_0965, PAS_chr3_0973, PAS_chr3_0975, PAS_chr3_0976, PAS_chr3_0985, PAS_chr3_0987, PAS_chr3_1021, PAS_chr3_1024,
PAS_chr3_1028, PAS_chr3_1031, PAS_chr3_1037, PAS_chr3_1084, PAS_chr3_1087, PAS_chr3_1111, PAS_c131_0020, PAS_chr4_0003, PAS_chr4_0005, PAS_chr4_0006, PAS_chr4_0009, PAS_chr4_0013, PAS_chr4_0018, PAS_chr4_0915, PAS_chr4_0044, PAS_chr4_0046, PAS_chr4_0917, PAS_chr4_0075, PAS_chr4_0112, PAS_chr4_0152, PAS_chr4_0184, PAS_chr4_0186, PAS_chr4_0188, PAS_chr4_0222, PAS_chr4_0240,
PAS_chr4_0285, PAS_chr4_0311, PAS_chr4_0330, PAS_chr4_0337, PAS_chr4_0338, PAS_chr4_0341, PAS_chr4_0342, PAS_chr4_0343, PAS_chr4_0369, PAS_chr4_0399, PAS_chr4_0401, PAS_chr4_0404, PAS_chr4_0407, PAS_chr4_0409, PAS_chr4_0470, PAS_chr4_0500, PAS_chr4_0516, PAS_chr4_0972, PAS_chr4_0974, PAS_chr4_0530, PAS_chr4_0553, PAS_chr4_0560, PAS_chr4_0571, PAS_chr4_0978, PAS_chr4_0572,
PAS_chr4_0584, PAS_chr4_0586, PAS_chr4_0593, PAS_chr4_0601, PAS_chr4_0620, PAS_chr4_0621, PAS_chr4_0623, PAS_chr4_0643, PAS_chr4_0677, PAS_chr4_0680, PAS_chr4_0684, PAS_chr4_0688, PAS_chr4_0689, PAS_chr4_0983, PAS_chr4_0726, PAS_chr4_0986, PAS_chr4_0733, PAS_chr4_0754, PAS_chr4_0988, PAS_chr4_0762, PAS_chr4_0767, PAS_chr4_0774, PAS_chr4_0779, PAS_chr4_0783, PAS_chr4_0785,
PAS_chr4_0790, PAS_chr4_0810, PAS_chr4_0821, PAS_chr4_0850, PAS_chr4_0860, PAS_chr4_0897, PAS_FragD_0027, PAS_FragD_0026, PAS_FragD_0023

RNA-seq analysis - WT vs TF Deletion (indirect evidence; PMID 41087568). Strain X-33. Condition: 15min: Cells were grown in YPD medium (1% yeast extract, 2% peptone, 2% glucose) at 30°C with shaking. For alkalinization experiments, exponentially growing cultures at pH 5.5 were shifted to pH 8.0 by addition of NaOH. Samples were collected at 15min post-alkalinization. Genes negatively regulated (135):
PAS_chr1-3_0015, PAS_chr1-3_0020, PAS_chr1-3_0073, PAS_chr1-3_0169, PAS_chr1-3_0226, PAS_chr1-3_0309, PAS_chr1-1_0069, PAS_chr1-1_0071, PAS_chr1-1_0101, PAS_chr1-1_0118, PAS_chr1-1_0174, PAS_chr1-1_0175, PAS_chr1-1_0295, PAS_chr1-1_0304, PAS_chr1-1_0397, PAS_chr1-1_0407, PAS_chr1-4_0005, PAS_chr1-4_0040, PAS_chr1-4_0078, PAS_chr1-4_0079, PAS_chr1-4_0082, PAS_chr1-4_0093, PAS_chr1-4_0660, PAS_chr1-4_0177, PAS_chr1-4_0179,
PAS_chr1-4_0668, PAS_chr1-4_0670, PAS_chr1-4_0410, PAS_chr1-4_0436, PAS_chr1-4_0438, PAS_chr1-4_0612, PAS_chr1-4_0613, PAS_chr2-1_0027, PAS_chr2-1_0036, PAS_chr2-1_0037, PAS_chr2-1_0108, PAS_chr2-1_0111, PAS_chr2-1_0192, PAS_chr2-1_0245, PAS_chr2-1_0270, PAS_chr2-1_0365, PAS_chr2-1_0389, PAS_chr2-1_0469, PAS_chr2-1_0515, PAS_chr2-1_0516, PAS_chr2-1_0523, PAS_chr2-1_0552, PAS_chr2-1_0640, PAS_chr2-1_0649, PAS_chr2-1_0874,
PAS_chr2-1_0738, PAS_chr2-1_0739, PAS_chr2-1_0887, PAS_chr2-1_0771, PAS_chr2-1_0787, PAS_chr2-1_0792, PAS_chr2-2_0438, PAS_chr2-2_0403, PAS_chr2-2_0324, PAS_chr2-2_0271, PAS_chr2-2_0270, PAS_chr2-2_0262, PAS_chr2-2_0208, PAS_chr2-2_0132, PAS_chr2-2_0122, PAS_chr2-2_0116, PAS_chr2-2_0115, PAS_chr2-2_0047, PAS_chr3_0101, PAS_chr3_0127, PAS_chr3_0141, PAS_chr3_0215, PAS_chr3_0239, PAS_chr3_0286, PAS_chr3_0303,
PAS_chr3_0362, PAS_chr3_0409, PAS_chr3_0414, PAS_chr3_0440, PAS_chr3_0676, PAS_chr3_0691, PAS_chr3_0797, PAS_chr3_0943, PAS_chr3_1242, PAS_chr3_1008, PAS_chr3_1021, PAS_chr3_1029, PAS_chr3_1047, PAS_chr3_1068, PAS_chr3_1079, PAS_chr3_1091, PAS_chr4_0005, PAS_chr4_0010, PAS_chr4_0024, PAS_chr4_0042, PAS_chr4_0045, PAS_chr4_0089, PAS_chr4_0155, PAS_chr4_0184, PAS_chr4_0186,
PAS_chr4_0188, PAS_chr4_0927, PAS_chr4_0232, PAS_chr4_0240, PAS_chr4_0277, PAS_chr4_0946, PAS_chr4_0337, PAS_chr4_0338, PAS_chr4_0339, PAS_chr4_0341, PAS_chr4_0342, PAS_chr4_0399, PAS_chr4_0407, PAS_chr4_0420, PAS_chr4_0430, PAS_chr4_0468, PAS_chr4_0495, PAS_chr4_0516, PAS_chr4_0553, PAS_chr4_0567, PAS_chr4_0577, PAS_chr4_0595, PAS_chr4_0611, PAS_chr4_0663, PAS_chr4_0704,
PAS_chr4_0741, PAS_chr4_0755, PAS_chr4_0756, PAS_chr4_0784, PAS_chr4_0790, PAS_chr4_0801, PAS_chr4_0802, PAS_chr4_0809, PAS_chr4_0828, PAS_chr4_0860

RNA-seq analysis - WT vs TF Deletion (indirect evidence; PMID 41087568). Strain X-33. Condition: 30min: Cells were grown in YPD medium (1% yeast extract, 2% peptone, 2% glucose) at 30°C with shaking. For alkalinization experiments, exponentially growing cultures at pH 5.5 were shifted to pH 8.0 by addition of NaOH. Samples were collected at 30min post-alkalinization. Genes negatively regulated (196):
PAS_chr1-3_0020, PAS_chr1-3_0031, PAS_chr1-3_0040, PAS_chr1-3_0079, PAS_chr1-3_0093, PAS_chr1-3_0133, PAS_chr1-3_0301, PAS_chr1-3_0302, PAS_chr1-3_0169, PAS_chr1-3_0209, PAS_chr1-3_0226, PAS_chr1-3_0273, PAS_chr1-3_0275, PAS_chr1-3_0277, PAS_chr1-3_0279, PAS_chr1-1_0462, PAS_chr1-1_0026, PAS_chr1-1_0027, PAS_chr1-1_0040, PAS_chr1-1_0063, PAS_chr1-1_0069, PAS_chr1-1_0071, PAS_chr1-1_0471, PAS_chr1-1_0087, PAS_chr1-1_0101,
PAS_chr1-1_0112, PAS_chr1-1_0251, PAS_chr1-1_0255, PAS_chr1-1_0288, PAS_chr1-1_0340, PAS_chr1-1_0376, PAS_chr1-1_0396, PAS_chr1-1_0397, PAS_chr1-1_0407, PAS_chr1-1_0423, PAS_chr1-4_0653, PAS_chr1-4_0012, PAS_chr1-4_0040, PAS_chr1-4_0076, PAS_chr1-4_0078, PAS_chr1-4_0079, PAS_chr1-4_0082, PAS_chr1-4_0089, PAS_chr1-4_0105, PAS_chr1-4_0107, PAS_chr1-4_0138, PAS_chr1-4_0656, PAS_chr1-4_0170, PAS_chr1-4_0660, PAS_chr1-4_0202,
PAS_chr1-4_0283, PAS_chr1-4_0668, PAS_chr1-4_0316, PAS_chr1-4_0323, PAS_chr1-4_0670, PAS_chr1-4_0372, PAS_chr1-4_0376, PAS_chr1-4_0409, PAS_chr1-4_0410, PAS_chr1-4_0436, PAS_chr1-4_0438, PAS_chr1-4_0687, PAS_chr1-4_0544, PAS_chr1-4_0612, PAS_chr1-4_0613, PAS_chr1-4_0636, PAS_FragB_0026, PAS_FragB_0043, PAS_chr2-1_0027, PAS_chr2-1_0036, PAS_chr2-1_0037, PAS_chr2-1_0062, PAS_chr2-1_0103, PAS_chr2-1_0108, PAS_chr2-1_0811,
PAS_chr2-1_0146, PAS_chr2-1_0264, PAS_chr2-1_0270, PAS_chr2-1_0821, PAS_chr2-1_0307, PAS_chr2-1_0334, PAS_chr2-1_0355, PAS_chr2-1_0365, PAS_chr2-1_0389, PAS_chr2-1_0469, PAS_chr2-1_0477, PAS_chr2-1_0514, PAS_chr2-1_0515, PAS_chr2-1_0516, PAS_chr2-1_0552, PAS_chr2-1_0646, PAS_chr2-1_0649, PAS_chr2-1_0879, PAS_chr2-1_0702, PAS_chr2-1_0714, PAS_chr2-1_0724, PAS_chr2-1_0738, PAS_chr2-1_0757, PAS_chr2-1_0761, PAS_chr2-1_0887,
PAS_chr2-1_0771, PAS_chr2-1_0787, PAS_chr2-2_0415, PAS_chr2-2_0403, PAS_chr2-2_0381, PAS_chr2-2_0345, PAS_chr2-2_0295, PAS_chr2-2_0286, PAS_chr2-2_0285, PAS_chr2-2_0484, PAS_chr2-2_0270, PAS_chr2-2_0258, PAS_chr2-2_0231, PAS_chr2-2_0208, PAS_chr2-2_0194, PAS_chr2-2_0191, PAS_chr2-2_0178, PAS_chr2-2_0143, PAS_chr2-2_0116, PAS_chr2-2_0115, PAS_chr2-2_0091, PAS_chr2-2_0453, PAS_chr2-2_0047, PAS_chr3_0020, PAS_chr3_1152,
PAS_chr3_0120, PAS_chr3_0127, PAS_chr3_0141, PAS_chr3_0147, PAS_chr3_0149, PAS_chr3_1158, PAS_chr3_0183, PAS_chr3_0215, PAS_chr3_1168, PAS_chr3_0278, PAS_chr3_0289, PAS_chr3_0303, PAS_chr3_0409, PAS_chr3_0414, PAS_chr3_0514, PAS_chr3_0536, PAS_chr3_0600, PAS_chr3_0671, PAS_chr3_0691, PAS_chr3_1217, PAS_chr3_0787, PAS_chr3_0833, PAS_chr3_0837, PAS_chr3_1242, PAS_chr3_0965,
PAS_chr3_0990, PAS_chr3_1064, PAS_chr3_1079, PAS_chr3_1091, PAS_c131_0020, PAS_chr4_0005, PAS_chr4_0020, PAS_chr4_0042, PAS_chr4_0062, PAS_chr4_0155, PAS_chr4_0171, PAS_chr4_0184, PAS_chr4_0186, PAS_chr4_0188, PAS_chr4_0927, PAS_chr4_0234, PAS_chr4_0240, PAS_chr4_0277, PAS_chr4_0946, PAS_chr4_0337, PAS_chr4_0338, PAS_chr4_0342, PAS_chr4_0380, PAS_chr4_0389, PAS_chr4_0399,
PAS_chr4_0407, PAS_chr4_0417, PAS_chr4_0433, PAS_chr4_0461, PAS_chr4_0468, PAS_chr4_0516, PAS_chr4_0517, PAS_chr4_0553, PAS_chr4_0570, PAS_chr4_0978, PAS_chr4_0655, PAS_chr4_0739, PAS_chr4_0988, PAS_chr4_0755, PAS_chr4_0756, PAS_chr4_0770, PAS_chr4_0828, PAS_chr4_0859, PAS_chr4_0860, PAS_FragD_0018, PAS_FragD_0007

RNA-seq analysis - WT vs TF Deletion (indirect evidence; PMID 41087568). Strain X-33. Condition: 15min: Cells were grown in YPD medium (1% yeast extract, 2% peptone, 2% glucose) at 30°C with shaking. For alkalinization experiments, exponentially growing cultures at pH 5.5 were shifted to pH 8.0 by addition of NaOH. Samples were collected at 15min post-alkalinization. Genes positively regulated (92):
PAS_chr1-3_0022, PAS_chr1-3_0027, PAS_chr1-3_0059, PAS_chr1-3_0061, PAS_chr1-3_0069, PAS_chr1-3_0166, PAS_chr1-3_0186, PAS_chr1-3_0218, PAS_chr1-3_0227, PAS_chr1-3_0229, PAS_chr1-1_0030, PAS_chr1-1_0046, PAS_chr1-1_0135, PAS_chr1-1_0210, PAS_chr1-1_0281, PAS_chr1-1_0283, PAS_chr1-1_0370, PAS_chr1-1_0428, PAS_chr1-4_0055, PAS_chr1-4_0160, PAS_chr1-4_0699, PAS_chr1-4_0300, PAS_chr1-4_0518, PAS_chr1-4_0530, PAS_chr1-4_0689,
PAS_chr1-4_0552, PAS_chr1-4_0601, PAS_chr1-4_0602, PAS_chr1-4_0696, PAS_FragB_0004, PAS_FragB_0067, PAS_chr2-1_0006, PAS_chr2-1_0014, PAS_chr2-1_0016, PAS_chr2-1_0049, PAS_chr2-1_0055, PAS_chr2-1_0172, PAS_chr2-1_0234, PAS_chr2-1_0235, PAS_chr2-1_0259, PAS_chr2-1_0863, PAS_chr2-1_0642, PAS_chr2-1_0685, PAS_chr2-1_0746, PAS_chr2-2_0342, PAS_chr2-2_0489, PAS_chr2-2_0206, PAS_chr2-2_0077, PAS_chr2-2_0043, PAS_chr2-2_0009,
PAS_chr3_0017, PAS_chr3_0018, PAS_chr3_0029, PAS_chr3_0030, PAS_chr3_0032, PAS_chr3_1157, PAS_chr3_0193, PAS_chr3_0294, PAS_chr3_0299, PAS_chr3_0315, PAS_chr3_0324, PAS_chr3_0486, PAS_chr3_0516, PAS_chr3_0517, PAS_chr3_0625, PAS_chr3_0662, PAS_chr3_0697, PAS_chr3_1212, PAS_chr3_1225, PAS_chr3_0848, PAS_chr3_0849, PAS_chr3_0893, PAS_chr3_0947, PAS_chr3_0982, PAS_chr3_1022,
PAS_chr3_1023, PAS_chr3_1063, PAS_chr4_0018, PAS_chr4_0077, PAS_chr4_0147, PAS_chr4_0179, PAS_chr4_0181, PAS_chr4_0185, PAS_chr4_0287, PAS_chr4_0307, PAS_chr4_0324, PAS_chr4_0327, PAS_chr4_0359, PAS_chr4_0374, PAS_chr4_0665, PAS_chr4_0666, PAS_chr4_0757

RNA-seq analysis - WT vs TF Deletion (indirect evidence; PMID 41087568). Strain X-33. Condition: 30min: Cells were grown in YPD medium (1% yeast extract, 2% peptone, 2% glucose) at 30°C with shaking. For alkalinization experiments, exponentially growing cultures at pH 5.5 were shifted to pH 8.0 by addition of NaOH. Samples were collected at 30min post-alkalinization. Genes positively regulated (518):
PAS_chr1-3_0022, PAS_chr1-3_0028, PAS_chr1-3_0033, PAS_chr1-3_0034, PAS_chr1-3_0048, PAS_chr1-3_0052, PAS_chr1-3_0059, PAS_chr1-3_0061, PAS_chr1-3_0068, PAS_chr1-3_0069, PAS_chr1-3_0297, PAS_chr1-3_0101, PAS_chr1-3_0104, PAS_chr1-3_0113, PAS_chr1-3_0115, PAS_chr1-3_0126, PAS_chr1-3_0166, PAS_chr1-3_0172, PAS_chr1-3_0185, PAS_chr1-3_0186, PAS_chr1-3_0188, PAS_chr1-3_0191, PAS_chr1-3_0194, PAS_chr1-3_0218, PAS_chr1-3_0227,
PAS_chr1-3_0229, PAS_chr1-3_0264, PAS_chr1-3_0280, PAS_chr1-1_0030, PAS_chr1-1_0036, PAS_chr1-1_0046, PAS_chr1-1_0050, PAS_chr1-1_0065, PAS_chr1-1_0072, PAS_chr1-1_0085, PAS_chr1-1_0099, PAS_chr1-1_0107, PAS_chr1-1_0111, PAS_chr1-1_0475, PAS_chr1-1_0122, PAS_chr1-1_0124, PAS_chr1-1_0126, PAS_chr1-1_0127, PAS_chr1-1_0131, PAS_chr1-1_0135, PAS_chr1-1_0141, PAS_chr1-1_0158, PAS_chr1-1_0479, PAS_chr1-1_0177, PAS_chr1-1_0191,
